Gaa (MGI:MGI:95609)
GO-CAM causal activity model. Organism: Mus musculus.

Annotated activities:
- Gaa has alpha-1,4-glucosidase activity; occurs in tongue [mutant phenotype: PMID 9384603]
- Gaa has alpha-1,4-glucosidase activity; occurs in heart [mutant phenotype: PMID 11328962, PMID 11590121, PMID 9384603, PMID 9668092]
- Gaa has alpha-1,4-glucosidase activity; occurs in lung [mutant phenotype: PMID 11590121, PMID 9384603]
- Gaa has alpha-1,4-glucosidase activity; occurs in skeletal muscle tissue [mutant phenotype: PMID 11590121, PMID 11785984, PMID 9668092]
- Gaa has alpha-1,4-glucosidase activity; occurs in thymus [mutant phenotype: PMID 9384603]
- Gaa has alpha-1,4-glucosidase activity; occurs in brain [mutant phenotype: PMID 11590121, PMID 9668092]
- Gaa has alpha-1,4-glucosidase activity; occurs in liver [mutant phenotype: PMID 11590121, PMID 9384603]
- Gaa has alpha-1,4-glucosidase activity; occurs in diaphragm [mutant phenotype: PMID 15169761]
- Gaa has alpha-1,4-glucosidase activity; occurs in tail [mutant phenotype: PMID 9668092]
- Gaa has alpha-1,4-glucosidase activity; occurs in spleen [mutant phenotype: PMID 11590121, PMID 9384603]
- Gaa has alpha-1,4-glucosidase activity [direct assay: PMID 7323947]
- Gaa has alpha-1,4-glucosidase activity; occurs in cerebellum [mutant phenotype: PMID 9384603]
- Gaa has alpha-1,4-glucosidase activity; occurs in metanephros [mutant phenotype: PMID 9384603]
- Gaa has alpha-1,4-glucosidase activity; occurs in telencephalon [mutant phenotype: PMID 9384603]
- Gaa acts causally upstream of or within muscle cell cellular homeostasis (occurs in interosseus muscle of foot) [mutant phenotype: PMID 12115977]
- Gaa acts causally upstream of or within striated muscle contraction [mutant phenotype: PMID 15674828]
- Gaa acts causally upstream of or within muscle cell cellular homeostasis [mutant phenotype: PMID 15674828]
- Gaa acts causally upstream of or within glycogen metabolic process [mutant phenotype: PMID 15169761]
- Gaa acts causally upstream of or within lysosome organization (occurs in skeletal muscle tissue) [mutant phenotype: PMID 11328962, PMID 15169761, PMID 9668092]
- Gaa acts causally upstream of or within heart morphogenesis [mutant phenotype: PMID 9384603]
- Gaa acts causally upstream of or within locomotory behavior [mutant phenotype: PMID 10547605]
- Gaa acts causally upstream of or within neuromuscular process controlling posture [mutant phenotype: PMID 10547605]
- Gaa acts causally upstream of or within lysosome organization (occurs in liver) [mutant phenotype: PMID 15169761]
- Gaa acts causally upstream of or within lysosome organization (occurs in cardiac muscle tissue) [mutant phenotype: PMID 9384603]
- Gaa acts causally upstream of or within regulation of the force of heart contraction [mutant phenotype: PMID 11328962]
- Gaa acts causally upstream of or within lysosome organization (occurs in diaphragm) [mutant phenotype: PMID 15169761]
- Gaa acts causally upstream of or within lysosome organization (occurs in interosseus muscle of foot) [mutant phenotype: PMID 12115977]
- Gaa acts causally upstream of or within lysosome organization (occurs in smooth muscle cell; occurs in detrusor muscle of bladder) [mutant phenotype: PMID 10547605]
- Gaa acts causally upstream of or within glycogen catabolic process (occurs in skeletal muscle tissue) [mutant phenotype: PMID 10838256]
- Gaa acts causally upstream of or within lysosome organization (occurs in smooth muscle cell; occurs in smooth muscle of urethra) [mutant phenotype: PMID 10547605]
- Gaa acts causally upstream of or within glycogen catabolic process (occurs in heart) [mutant phenotype: PMID 10838256, PMID 11328962]
- Gaa acts causally upstream of or within lysosome organization (occurs in myometrium; occurs in smooth muscle cell) [mutant phenotype: PMID 10547605]
- Gaa acts causally upstream of or within tissue development (results in development of abdominal fat pad) [mutant phenotype: PMID 10547605]
- Gaa acts causally upstream of or within lysosome organization (occurs in cell of skeletal muscle; occurs in skeletal muscle tissue) [mutant phenotype: PMID 10547605]
- Gaa acts causally upstream of or within neuromuscular process controlling balance [mutant phenotype: PMID 10838256]
- Gaa acts causally upstream of or within lysosome organization (occurs in smooth muscle cell; occurs in bronchiole) [mutant phenotype: PMID 10547605]
- Gaa acts causally upstream of or within muscle cell cellular homeostasis (occurs in cardiac muscle tissue) [mutant phenotype: PMID 10547605]
- Gaa acts causally upstream of or within glycogen catabolic process [mutant phenotype: PMID 11785984]
- Gaa acts causally upstream of or within muscle cell cellular homeostasis (occurs in skeletal muscle tissue) [mutant phenotype: PMID 10547605]
- Gaa acts causally upstream of or within muscle cell cellular homeostasis (occurs in skeletal musculature) [mutant phenotype: PMID 10838256]
- Gaa acts causally upstream of or within lysosome organization (occurs in heart atrium; occurs in cardiac muscle cell) [mutant phenotype: PMID 11328962]
- Gaa acts causally upstream of or within striated muscle contraction (occurs in interosseus muscle of foot) [mutant phenotype: PMID 12115977]
- Gaa acts causally upstream of or within lysosome organization (occurs in heart) [mutant phenotype: PMID 15169761]
- Gaa acts causally upstream of or within glycogen catabolic process (occurs in brain) [mutant phenotype: PMID 10838256]
- Gaa acts causally upstream of or within lysosome organization (occurs in arterial system smooth muscle; occurs in smooth muscle cell) [mutant phenotype: PMID 10547605]
- Gaa acts causally upstream of or within lysosome organization (occurs in smooth muscle cell; occurs in venous system smooth muscle) [mutant phenotype: PMID 10547605]
- Gaa acts causally upstream of or within lysosome organization (occurs in smooth muscle cell; occurs in gallbladder smooth muscle) [mutant phenotype: PMID 10547605]
- Gaa acts causally upstream of or within glycogen catabolic process (occurs in diaphragm) [mutant phenotype: PMID 10838256]
- Gaa acts causally upstream of or within diaphragm contraction (occurs in diaphragm) [mutant phenotype: PMID 15169761]
Other statements:
- Gaa (located in lysosome (part of auditory hair cell; part of inner ear)) [mutant phenotype: PMID 15207257]
- Gaa (located in lysosome (part of epithelial cell; part of inner ear)) [mutant phenotype: PMID 15207257]
- Gaa (located in lysosome (part of inner ear; part of blood vessel endothelial cell)) [mutant phenotype: PMID 15207257]
- Gaa (located in lysosome (part of inner ear; part of labyrinth supporting cell)) [mutant phenotype: PMID 15207257]
- Gaa (located in lysosome (part of pillar cell; part of inner ear)) [mutant phenotype: PMID 15207257]
- Gaa (located in lysosome) [author statement supported by traceable reference: PMID 11785984]